Kinetic measurements of one enzymatic reaction
Mus musculus: prostaglandin-D synthase (EC 5.3.99.2), Ptgds (O09114). Source: Structural basis of the catalytic mechanism operating in open-closed conformers of lipocalin type prostaglandin D synthase (PMID 19546224).
  - forward direction; tissue brain; Kd(9,11-Epoxymethano-prostaglandin H2) 1.75e-05 ± 1.2e-06 M, concentration(9,11-Epoxymethano-prostaglandin H2) 1.56e-06 to 0.0004 M
  - forward direction; tissue brain; concentration(9,11-Epoxymethano-prostaglandin H2) 1.56e-06 to 0.0004 M, Kd(9,11-Epoxymethano-prostaglandin H2) 2.02e-05 ± 2.5e-06 M
  - forward direction; tissue brain; Kd(9,11-Epoxymethano-prostaglandin H2) 4.92e-05 ± 3.7e-06 M, concentration(9,11-Epoxymethano-prostaglandin H2) 1.56e-06 to 0.0004 M
  - forward direction; tissue brain; Kd(9,11-Epoxymethano-prostaglandin H2) 2.24e-05 ± 1.4e-06 M, concentration(9,11-Epoxymethano-prostaglandin H2) 1.56e-06 to 0.0004 M
  - forward direction; tissue brain; Kd(9,11-Epoxymethano-prostaglandin H2) 3.81e-05 ± 2.4e-06 M, concentration(9,11-Epoxymethano-prostaglandin H2) 1.56e-06 to 0.0004 M
  - forward direction; tissue brain; concentration(9,11-Epoxymethano-prostaglandin H2) 1.56e-06 to 0.0004 M, Kd(9,11-Epoxymethano-prostaglandin H2) 2.03e-05 ± 1.9e-06 M
  - forward direction; tissue brain; concentration(9,11-Epoxymethano-prostaglandin H2) 1.56e-06 to 0.0004 M, Kd(9,11-Epoxymethano-prostaglandin H2) 1.35e-05 ± 3.1e-06 M
  - forward direction; tissue brain; concentration(9,11-Epoxymethano-prostaglandin H2) 1.56e-06 to 0.0004 M, Kd(9,11-Epoxymethano-prostaglandin H2) 2.06e-05 ± 2.3e-06 M
  - forward direction; tissue brain; concentration(9,11-Epoxymethano-prostaglandin H2) 1.56e-06 to 0.0004 M, Kd(9,11-Epoxymethano-prostaglandin H2) 2.73e-05 ± 2.5e-06 M
  - forward direction; tissue brain; concentration(9,11-Epoxymethano-prostaglandin H2) 1.56e-06 to 0.0004 M, Kd(9,11-Epoxymethano-prostaglandin H2) 2.06e-05 ± 1.4e-06 M
  - forward direction; tissue brain; concentration(9,11-Epoxymethano-prostaglandin H2) 1.56e-06 to 0.0004 M, Kd(9,11-Epoxymethano-prostaglandin H2) 1.52e-05 ± 2.4e-06 M
  - forward direction; tissue brain; concentration(9,11-Epoxymethano-prostaglandin H2) 1.56e-06 to 0.0004 M, Kd(9,11-Epoxymethano-prostaglandin H2) 1.23e-05 ± 3e-06 M
  - forward direction; tissue brain; concentration(9,11-Epoxymethano-prostaglandin H2) 1.56e-06 to 0.0004 M, Kd(9,11-Epoxymethano-prostaglandin H2) 1.46e-05 ± 2.4e-06 M
  - forward direction; tissue brain; concentration(9,11-Epoxymethano-prostaglandin H2) 1.56e-06 to 0.0004 M, Kd(9,11-Epoxymethano-prostaglandin H2) 7.2e-06 ± 1.6e-06 M
  - forward direction; tissue brain; Kd(9,11-Epoxymethano-prostaglandin H2) 1.2e-05 ± 2.7e-06 M, concentration(9,11-Epoxymethano-prostaglandin H2) 1.56e-06 to 0.0004 M
  - forward direction; tissue brain; Kd(9,11-Epoxymethano-prostaglandin H2) 1.35e-05 ± 2.3e-06 M, concentration(9,11-Epoxymethano-prostaglandin H2) 1.56e-06 to 0.0004 M
  - forward direction; tissue brain; concentration(9,11-Epoxymethano-prostaglandin H2) 1.56e-06 to 0.0004 M, Kd(9,11-Epoxymethano-prostaglandin H2) 1.29e-05 ± 2.4e-06 M

Reaction: 9,11-Epoxymethano-prostaglandin H2 + L-PGDS <-> Enzyme-ligand complex (SABIO-RK)